Thiamine diphosphate biosynthesis in Cyanothece sp. (strain PCC 7425 / ATCC 29141)

Class: Cofactor biosynthesis

Member: Phosphomethylpyrimidine synthase, gene thiC (Cyan7425_3220), UniProt B8HNW1, EC 4.1.99.17
  5-amino-1-(5-phospho-beta-D-ribosyl)imidazole + S-adenosyl-L-methionine = 4-amino-2-methyl-5-(phosphooxymethyl)pyrimidine + CO + 5'-deoxyadenosine + formate + L-methionine + 3 H(+) [RHEA:24840]
  Cofactors: [4Fe-4S] cluster
  Function: Catalyzes the synthesis of the hydroxymethylpyrimidine phosphate (HMP-P) moiety of thiamine from aminoimidazole ribotide (AIR) in a radical S-adenosyl-L-methionine (SAM)-dependent reaction.
  Evidence for the pathway: by sequence model
